Enzyme: PKA
Species: Helix pomatia
Database: iPTMnet
Note: the organism is that of the substrates

Substrates (phosphorylation sites) (1):
- SYN: S9 (UniProt); PMID 17726061
